MNXR120044: reaction in the MetaNetX namespace

Reaction: UMP + a PII protein = a uridylylated PII protein + H2O
Not balanced or not checked.

The same reaction in each source database:
- MetaCyc RXN-16381: a uridylylated PII protein + H2O => a PII protein + UMP
- ModelSEED rxn47127: H2O + URIDYLYL-PROTEIN-PII = UMP + Gln-B
